# AR-PARK7 complex

Organism: Homo sapiens
Source: CORUM
Cell line: LAPC-4 cells
Purification: two hybrid; coimmunoprecipitation; fluorescence microscopy
Reference: PMID 17510388

PARK7 (DJ-1) binds the androgen receptor directly and mediates its activity in hormonally treated prostate cancer cells.

Subunits (2):
- AR (androgen receptor): Androgen receptor
- PARK7 (Parkinsonism associated deglycase): Parkinson disease protein 7

Synonyms: AR-DJ1 complex
Functions: nucleus; response to testosterone; positive regulation of DNA-templated transcription; cellular response to steroid hormone stimulus
Drugs: Using luciferase reporter gene experiments in LAPC4 cells, it was shown that (the non-FDA approved drug) dihydrotestosterone (DHT) increases the activity of the AR-PARK7 complex (PMID: 17510388). The anti-androgen bicalutamide and flutamide block formation of the complex.
